MNXR153144: ATP:carbamate phosphotransferase

Reaction: hydrogencarbonate + ATP + NH4(+) = carbamoyl phosphate + H(+) + ADP + H2O
Mass and charge balanced.
Compounds:
- hydrogencarbonate (MNXM1094693; chebi:17544), CHO3, charge -1, SMILES [H]OC(=O)[O-]
- ATP (MNXM3; chebi:30616), C10H12N5O13P3, charge -4, SMILES NC1=NC=NC2=C1N=CN2[C@@H]1O[C@H](COP(=O)([O-])OP(=O)([O-])OP(=O)([O-])[O-])[C@@H](O)[C@H]1O
- NH4(+) (MNXM729302; chebi:28938), H4N, charge 1, SMILES [H][N+]([H])([H])[H]
- carbamoyl phosphate (MNXM138; chebi:58228), CH2NO5P, charge -2, SMILES [H]N([H])C(=O)OP(=O)([O-])[O-]
- H(+) (MNXM1; mnx:PROTON), H, charge 1, SMILES [H+]
- ADP (MNXM40333; chebi:456216), C10H12N5O10P2, charge -3, SMILES NC1=NC=NC2=C1N=CN2[C@@H]1O[C@H](COP(=O)([O-])OP(=O)([O-])[O-])[C@@H](O)[C@H]1O
- H2O (WATER; mnx:WATER), H2O, charge 0, SMILES [H]O[H]
EC numbers: 2.7.2.2 (carbamate kinase)

The same reaction in each source database:
- KEGG R00150 (ATP:carbamate phosphotransferase): ATP + Ammonia + HCO3- <=> ADP + Carbamoyl phosphate + H2O
- MetaCyc CARBAMATE-KINASE-RXN: ammonium + hydrogen carbonate + ATP <=> carbamoyl phosphate + ADP + H2O + H+
- Rhea 10152: hydrogencarbonate + NH4(+) + ATP = carbamoyl phosphate + ADP + H2O + H(+)
- ModelSEED rxn44644: ATP + NH3 + H2CO3 = H2O + ADP + H+ + Carbamoylphosphate
